MRPL27: innate immunity interactions
Curated in InnateDB. Organism: Homo sapiens.

LYL1 interacts with MRPL27 (physical association; MRPL27 dna). chromatin immunoprecipitation array, lymphocyte, chronic myeloid leukemia cell line, PMID 18160048
MRPL27 interacts with CREB1 (physical association; MRPL27 dna). chromatin immunoprecipitation array, lymphocyte, chronic myeloid leukemia cell line, PMID 18160048
ZNF22 interacts with MRPL27 (physical association). anti tag coimmunoprecipitation, epithelial cell, embryonic kidney cell line, PMID 26186194